WDR33: innate immunity interactions
Curated in InnateDB. Organism: Homo sapiens.

BMI1 physically associates with WDR33 (physical association). coimmunoprecipitation, epithelial cell, prostate gland, PMID 24457600